Pathway: polypeptide chain elongation
Organism: Hydrogenobaculum sp. (strain Y04AAS1)

Class: Protein biosynthesis

Member: Elongation factor P, gene efp (HY04AAS1_0356), UniProt B4U7D5
  Location: Cytoplasm
  Function: Involved in peptide bond synthesis. Stimulates efficient translation and peptide-bond synthesis on native or reconstituted 70S ribosomes in vitro. Probably functions indirectly by altering the affinity of the ribosome for aminoacyl-tRNA, thus increasing their reactivity as acceptors for peptidyl transferase.
  Evidence for the pathway: by sequence model
